Automatic matches of the figure's words to Homo sapiens gene names (unchecked): FN1, VWF, RELN, SRC, PIK3CD, RHOA, DOCK1

Caption: Alterations are defined as having an increased (red) or decreased (blue) expression in C4-2B compared to LNCaP or by somatic mutations in C4-2B cells only (bold black lines). Overexpression of myosin light chain kinase in C4-2B cells might distinguish them from LNCaP cells in cell migration and focal adhesion characteristics.
Paper: Comparative Genomic and Transcriptomic Analyses of LNCaP and C4-2B Prostate Cancer Cell Lines. Lien Spans, et al. PLoS One. 2014;9(2):e90002. PMC3938550, Figure 5
Pathway figure: Comparative Genomic and Transcriptomic Analyses of LNCaP and C4-2B Prostate Cancer Cell Lines
